Cortisol metabolic process enabled by hsd11b2 Drer
Organism: Danio rerio
Type: Gene Ontology causal activity model
Gene products: hsd11b2

Activities:
1. activity of hsd11b2 [PMID 34830405]
   is causally upstream of or within cortisol metabolic process [PMID 34830405]
2. activity of hsd11b2 [PMID 34830405]
   is causally upstream of or within multicellular organismal response to stress [PMID 34830405]